NARC1 complex
Homo sapiens, CORUM

The lncRNA NORAD (non-coding RNA activated by DNA damage) interacts with proteins forming a topoisomerase complex. The NARC1 complex localizes to the nucleus upon stimulation with replication stress or DNA damage. Cells lacking the NARC1 complex activity display an increased frequency of chromosome segregation defects, reduced replication-fork velocity and altered cell-cycle progression.

Functions: nucleus; regulation of cell cycle process; replication fork processing
Cell line: HCT116 cells
Purification: coimmunoprecipitation; molecular sieving
Reference: PMID 30150775

Subunits (5):
- RBMX (RNA binding motif protein X-linked): RNA-binding motif protein, X chromosome
- TOP1 (DNA topoisomerase I): DNA topoisomerase 1
- CDC5L (cell division cycle 5 like): Cell division cycle 5-like protein
- PRPF19 (pre-mRNA processing factor 19): Pre-mRNA-processing factor 19
- ALYREF (Aly/REF export factor): THO complex subunit 4
